MNXR175270: N-benzoyl-L-alanine-amidohydrolase

Reaction: L-alanine (MNXM1105732) + Peptides (MNXM588971) = L-alanine residue (MNXM59270) + H2O (WATER)
Not balanced or not checked.
EC numbers: 3.4.17.6 (alanine carboxypeptidase)

The same reaction in each source database:
- ModelSEED rxn19083 (N-benzoyl-L-alanine-amidohydrolase; ALANINE-CARBOXYPEPTIDASE-RXN.c; alanine carboxypeptidase): H2O + Prot-Alanines = L-Alanine + Peptides
